Fluoroglycofen
KEGG compound C18732

[Properties]
  Formula: C16H9ClF3NO7
  Exact mass: 419.002
  Mol weight: 419.6934

[Classification]
  Pesticides > Pesticides > Herbicides > Diphenyl ether herbicide

[Cross-references]
  CAS: 77501-60-1
  PubChem: 124489406
  ChEBI: 81921
